4-amino-4-deoxy-alpha-L-arabinose undecaprenyl phosphate biosynthesis in Sodalis glossinidius (strain morsitans)

Class: Glycolipid biosynthesis

Sub-pathway: 4-amino-4-deoxy-alpha-L-arabinose undecaprenyl phosphate from UDP-4-deoxy-4-formamido-beta-L-arabinose and undecaprenyl phosphate
Step 1 of 2: Undecaprenyl-phosphate 4-deoxy-4-formamido-L-arabinose transferase, gene arnC (SG1844), UniProt Q2NRV6, EC 2.4.2.53
  UDP-4-deoxy-4-formamido-beta-L-arabinose + di-trans,octa-cis-undecaprenyl phosphate = 4-deoxy-4-formamido-alpha-L-arabinopyranosyl di-trans,octa-cis-undecaprenyl phosphate + UDP [RHEA:27722]
  Location: Cell inner membrane; Multi-pass membrane protein
  Function: Catalyzes the transfer of 4-deoxy-4-formamido-L-arabinose from UDP to undecaprenyl phosphate. The modified arabinose is attached to lipid A and is required for resistance to polymyxin and cationic antimicrobial peptides.
  Evidence for the pathway: by sequence model
Step 2 of 2: Probable 4-deoxy-4-formamido-L-arabinose-phosphoundecaprenol deformylase ArnD, gene arnD (SG1842), UniProt Q2NRV8, EC 3.5.1.n3
  4-deoxy-4-formamido-alpha-L-arabinopyranosyl di-trans,octa-cis-undecaprenyl phosphate + H2O = 4-amino-4-deoxy-alpha-L-arabinopyranosyl di-trans,octa-cis-undecaprenyl phosphate + formate [RHEA:27734]
  Function: Catalyzes the deformylation of 4-deoxy-4-formamido-L-arabinose-phosphoundecaprenol to 4-amino-4-deoxy-L-arabinose-phosphoundecaprenol. The modified arabinose is attached to lipid A and is required for resistance to polymyxin and cationic antimicrobial peptides.
  Evidence for the pathway: by sequence model
